Apiforol (cpd08906) in ModelSEED biochemistry

formula C15H14O5, charge 0, mass 274.0; SMILES Oc1ccc([C@@H]2CC(O)c3c(O)cc(O)cc3O2)cc1; InChIKey RPKUCYSGAXIESU-ABLWVSNPSA-N

Synonyms: leucoapigeninidin

KEGG C12124; MetaCyc CPD-11940

Formed in:
- NADPH + H+ + Naringenin <=> NADP + Apiforol (rxn04462, EC 1.1.1.234)
- NADPH + H+ + Naringenin <=> NADP + Apiforol (rxn31377, EC 1.1.1.219)
Consumed in:
- Apiforol <=> Apigeninidin (rxn04460)
- O2 + 2-Oxoglutarate + Apiforol => 2 H2O + CO2 + Succinate + Apigeninidin (rxn45843)